MNXR130796: reaction in the MetaNetX namespace

Reaction: L-Pyroglutamic acid-cyclohexylglycine-Arg + 4-nitroaniline = L-Pyroglutamic acid-cyclohexylglycine-Arg-p-nitroanilide + H2O
Not balanced or not checked.
Compounds:
- L-Pyroglutamic acid-cyclohexylglycine-Arg (MNXM168172; sabiorkM:26992)
- 4-nitroaniline (MNXM2087; chebi:17064), C6H6N2O2, charge 0, SMILES NC1=CC=C([N+](=O)[O-])C=C1
- L-Pyroglutamic acid-cyclohexylglycine-Arg-p-nitroanilide (MNXM168173; sabiorkM:26993)
- H2O (WATER; mnx:WATER), H2O, charge 0, SMILES [H]O[H]
EC numbers: 3.4.21

The same reaction in each source database:
- SABIO-RK 11788: H2O + L-Pyroglutamic acid-cyclohexylglycine-Arg-p-nitroanilide = 4-Nitroaniline + L-Pyroglutamic acid-cyclohexylglycine-Arg
